Reaction: 1-9,12-octadecadienoyl-2-9-hexadecenoyl-sn-glycerol-3-phosphate (MNXM1093563) + ethanolamine (MNXM218) = Phosphatidylethanolamine(18:2(9Z,12Z)/16:1(9Z)) (MNXM1093890) + H2O (WATER)
Not balanced or not checked.
Compounds:
- 1-9,12-octadecadienoyl-2-9-hexadecenoyl-sn-glycerol-3-phosphate (MNXM1093563; biggM:pa182n61619Z)
- ethanolamine (MNXM218; chebi:57603), C2H8NO, charge 1, SMILES [NH3+]CCO
- Phosphatidylethanolamine(18:2(9Z,12Z)/16:1(9Z)) (MNXM1093890; biggM:pe182n61619Z)
- H2O (WATER; mnx:WATER), H2O, charge 0, SMILES [H]O[H]

The same reaction in each source database:
- BiGG: Ethanolamine + H+ + 1-9,12-octadecadienoyl-2-9-hexadecenoyl-sn-glycerol-3-phosphate = H2O H2O + Phosphatidylethanolamine(18:2(9Z,12Z)/16:1(9Z))

Names: Phospholipase D (18:2(9Z,12Z)/16:1(9Z)) (phosphatidylethanolamine)

Source identifiers: BiGG PLDPE_LNA_HDE_c
MetaNetX MNXR162218
